A mathematical model

Component AE1
  values: K_HCO3_ext = 198 mM, K_HCO3_int = 198 mM, K_Cl_ext = 50 mM, K_Cl_int = 50 mM, P_HCO3_ext = 1247 cm per s, P_HCO3_int = 135 cm per s, P_Cl_ext = 562 cm per s, P_Cl_int = 61 cm per s, x_Tmax = 1 mM, K_I = 172 mM
  x_T = x_Tmax / (1 + HCO3_int / K_I)
  beta_ext = HCO3_ext / K_HCO3_ext
  beta_int = HCO3_int / K_HCO3_int
  gamma_ext = Cl_ext / K_Cl_ext
  gamma_int = Cl_int / K_Cl_int
  sigma = (1 + beta_ext + gamma_ext) * (P_HCO3_int * beta_int + P_Cl_int * gamma_int) + (1 + beta_int + gamma_int) * (P_HCO3_ext * beta_ext + P_Cl_ext * gamma_ext)
  J_AE1_HCO3 = x_T / sigma * (P_HCO3_int * beta_int * P_Cl_ext * gamma_ext - P_HCO3_ext * beta_ext * P_Cl_int * gamma_int)
  J_AE1_Cl = -J_AE1_HCO3
  x_ext = x_T * (P_HCO3_int * beta_int + P_Cl_int * gamma_int) / sigma
  x_int = x_T * (P_HCO3_ext * beta_ext + P_Cl_ext * gamma_ext) / sigma
  J_HCO3_influx = x_T / sigma * P_HCO3_ext * beta_ext * (P_HCO3_int * beta_int + P_Cl_int * gamma_int)
  J_Cl_influx = x_T / sigma * P_Cl_ext * gamma_ext * (P_HCO3_int * beta_int + P_Cl_int * gamma_int)
  Jo_bm = (1 / x_T * (1 / P_HCO3_ext + 1 / P_HCO3_int + K_HCO3_int / (P_HCO3_int * HCO3_int)))^(-1)
  Ji_bm = (1 / x_T * (1 / P_HCO3_ext + 1 / P_HCO3_int + K_HCO3_ext / (P_HCO3_ext * HCO3_ext)))^(-1)
  Js_bm = (1 / x_T * (1 / P_HCO3_ext + 1 / P_HCO3_int))^(-1)
  Jo_cm = (1 / x_T * (1 / P_Cl_ext + 1 / P_Cl_int + K_Cl_int / (P_Cl_int * Cl_int)))^(-1)
  Ji_cm = (1 / x_T * (1 / P_Cl_ext + 1 / P_Cl_int + K_Cl_ext / (P_Cl_ext * Cl_ext)))^(-1)
  Js_cm = (1 / x_T * (1 / P_Cl_ext + 1 / P_Cl_int))^(-1)

This is Weinstein_2000_AE1 (CellML model, repository biosimulations/biosimulations-physiome).

Publication: PMID 10894785

protein module
This is the CellML description of the Weinstein 2000 quantitative model of AE1 (Cl/HCO3 exchanger)
renal ion transport kidney medullary collecting duct